Purine Biosynthetic Pathway, the Pathway Transforms PRPP (Phosphoribosyl Pyrophosphate) into IMP (Inosine Monophosphate) in 10 Biosynthetic Stepsa
PMC7614835

Text mining of the figure suggests these Homo sapiens genes: ASL, PPAT, AIR
